Ltk (MGI:MGI:96840)
GO-CAM causal activity model. Organism: Mus musculus.

Other statements:
- Ltk (located in membrane) [direct assay: PMID 2836739]